Organism: Homo sapiens

Regulation collected from pathway and interaction resources:
- RHOA (Transforming protein RhoA) activates [this gene product] [HINT, HPRD, Lit-BM-17, SPIKE, Wang; PMID 12773565, 8543060, 17332740]
- ARHGAP1 (Rho GTPase-activating protein 1) activates [this gene product] [CA1, Cui2007, Wang; PMID 9697773]
- AURKB (Aurora kinase B) inhibits [this gene product] [SIGNOR; PMID 27009191]
- KIF14 (Kinesin-like protein KIF14) activates [this gene product] [SIGNOR; PMID 16431929]
- SRC (Proto-oncogene tyrosine-protein kinase Src) activates [this gene product] [SIGNOR; PMID 27551053]
- AR (Androgen receptor) regulates transcription of [this gene product] [HTRIdb; PMID 20610535]
- hsa-miR-19b-3p targets the mRNA of [this gene product] [miRTarBase; PMID 32705161]
- hsa-miR-486 targets the mRNA of [this gene product] [miRTarBase; PMID 26183718]

Intercellular roles and location: intracellular, receptor

Target: CIT
Identifier: O14578
Protein name: Citron Rho-interacting kinase